bifenthrin
Mus musculus, Comparative Toxicogenomics Database, MeSH C099952

Bifenthrin results in increased expression of mRNA:
- Abcb1b, Adh1, Adh5, Ahr, Aldh1a1, Alox15, Apaf1, Apoe, Arnt, Bid, Cyb5r3, Cyp17a1, Cyp2c29, Cyp2e1, Ephx1, Fbp1, Ggt1, Gpi1, Gpx1, Gpx2, Gpx3, Gsta1, Gsta3, Gstm1, Gstm2, Gstm5, Gstp1, Hk2, Mgst3, Mt2, Mt3, Mthfr, Nat1, Pkm, Pon1, Pon3 (PMID 26071804)
- Casp3, Cat, Hmox1, Sod1, Sod2 (PMID 27916261)
- Bax, Casp9, Cycs, Mir122 (PMID 32408700)
- Il2, Il4, Tnf (PMID 23172818)
- Trp53 (PMID 20097460)

Bifenthrin results in decreased expression of mRNA:
- Alox12, Bcl2, Casp8, Cyp1a1, Cyp4b1, Faim, Fasl, Hsd17b3, Mgst2, Pklr, Srd5a2, Tnf, Trp53 (PMID 26071804)
- Fasn, Hsd3b1, Mir17, Mir34b, Mir34c, Mir449a, Mir449c (PMID 32408700)
- Cyp11a1, Cyp17a1, Scarb1, Star, Tspo (PMID 23994515)
- Gpx1, Gpx2, Il1b, Il6, Nqo1 (PMID 27916261)
- Cxcl1 (PMID 28251819)
- Ldlr (PMID 24449165)

Bifenthrin analog results in increased expression of mRNA:
- Cat, Hmox1, Sod1 (PMID 25149237)

Bifenthrin results in increased activity of protein:
- Casp3, Casp8 (PMID 26071804)

Bifenthrin results in increased expression of protein:
- Il6 (PMID 28251819)
- Sqstm1 (PMID 38040083)

Bifenthrin affects the activity of protein:
- Cat (PMID 23172818)

Bifenthrin analog affects the activity of protein:
- Cat (PMID 25149237)

Bifenthrin results in decreased activity of protein:
- Cat (PMID 32408700)

Interactions in context:
- CES2A protein affects the metabolism of bifenthrin (PMID 15123619)
- CES2E protein affects the metabolism of bifenthrin (PMID 15123619)
- bifenthrin inhibits the reaction [lipopolysaccharide, E coli O55-B5 results in increased expression of IL1B mRNA] (PMID 27916261)
- bifenthrin inhibits the reaction [lipopolysaccharide, E coli O55-B5 results in increased expression of IL6 mRNA] (PMID 27916261)
- bifenthrin results in increased lipidation of and results in increased localization of MAP1LC3B protein (PMID 38040083)
- bifenthrin binds to and results in increased activity of NR1I2 protein (PMID 33049310)
- bifenthrin binds to and results in increased activity of PPARG protein (PMID 33049310)
- bifenthrin inhibits the reaction [lipopolysaccharide, E coli O55-B5 results in increased expression of TNF mRNA] (PMID 27916261)

Effects on cell and tissue processes:
- bifenthrin results in increased apoptotic process, in RAW 264.7 Cells (PMID 27916261)
- bifenthrin results in decreased cell death, in Hippocampus, Neurons (PMID 30102949)
- bifenthrin inhibits the reaction [lipopolysaccharide, E coli O55-B5 results in increased cell population proliferation], in Spleen, Leukocytes (PMID 28251819)
- bifenthrin results in decreased cell population proliferation, in Spleen (PMID 28251819)
- bifenthrin results in increased cellular response to DNA damage stimulus, in Testis (PMID 32408700)
- bifenthrin analog results in increased glutathione biosynthetic process, in Liver (PMID 25149237)
- bifenthrin analog results in increased glutathione biosynthetic process, in Serum (PMID 25149237)
- bifenthrin affects glutathione metabolic process, in Testis (PMID 32408700)
- [bifenthrin affects glutathione metabolic process] which results in decreased abundance of Glutathione, in Testis (PMID 32408700)
- bifenthrin affects lipid catabolic process, in Testis (PMID 32408700)
- [bifenthrin affects lipid catabolic process] which results in increased abundance of Malondialdehyde, in Testis (PMID 32408700)
- bifenthrin analog results in increased lipid catabolic process, in Liver (PMID 25149237)
- bifenthrin analog results in increased lipid catabolic process, in Serum (PMID 25149237)
- bifenthrin results in increased negative regulation of mitochondrial membrane potential, in Brain, Neural Stem Cells, Cell Line, Tumor (PMID 38040083)
- bifenthrin results in increased positive regulation of neuron death, in Hippocampus (PMID 29793499)
- bifenthrin results in increased positive regulation of reactive oxygen species biosynthetic process, in Mitochondria, Liver (PMID 26071804)
- bifenthrin results in increased positive regulation of superoxide dismutase activity, in Liver, Subcellular Fractions (PMID 26071804)
- bifenthrin results in increased protein oxidation, in Testis (PMID 32408700)
- bifenthrin analog results in increased reactive oxygen species biosynthetic process, in Liver (PMID 25149237)
- bifenthrin analog results in increased reactive oxygen species biosynthetic process, in Serum (PMID 25149237)
- bifenthrin results in increased reactive oxygen species biosynthetic process, in RAW 264.7 Cells (PMID 27916261)
- bifenthrin affects reactive oxygen species metabolic process, in Testis (PMID 32408700)
- [bifenthrin affects reactive oxygen species metabolic process] which results in increased abundance of Reactive Oxygen Species, in Testis (PMID 32408700)
- bifenthrin affects seminiferous tubule development, in Seminiferous Tubules (PMID 32408700)
- bifenthrin results in decreased spermatogenesis, in Epididymis (PMID 32408700)
- bifenthrin affects sperm flagellum, in Epididymis, Spermatozoa (PMID 32408700)
- bifenthrin affects sperm head, in Epididymis, Spermatozoa (PMID 32408700)
- bifenthrin affects sperm midpiece, in Epididymis, Spermatozoa (PMID 32408700)
- bifenthrin results in decreased sperm motility, in Epididymis (PMID 32408700)
- bifenthrin analog results in increased superoxide dismutase activity, in Liver (PMID 25149237)
- bifenthrin analog results in increased superoxide dismutase activity, in Serum (PMID 25149237)
- bifenthrin results in decreased superoxide dismutase activity, in Testis (PMID 32408700)
- bifenthrin affects testosterone biosynthetic process, in Plasma (PMID 32408700)
- [bifenthrin affects testosterone biosynthetic process] which results in decreased abundance of Testosterone, in Plasma (PMID 32408700)
